heptaprenylglyceryl phosphate synthase
Rhea reaction RHEA:33495

Enzyme classification: EC 2.5.1.n9, heptaprenylglyceryl phosphate synthase
Equation: sn-glycerol 1-phosphate + all-trans-heptaprenyl diphosphate = 3-heptaprenyl-sn-glycero-1-phosphate + diphosphate
Left side:
- sn-glycerol 1-phosphate [sn-glycerol 1-phosphate(2−)]: CHEBI:57685; formula C3H7O6P, charge -2; SMILES O=P([O-])([O-])OC[C@@H](O)CO
- all-trans-heptaprenyl diphosphate [all-trans-heptaprenyl diphosphate(3−)]: CHEBI:58206; formula C35H57O7P2, charge -3; SMILES CC(C)=CCC/C(C)=C/CC/C(C)=C/CC/C(C)=C/CC/C(C)=C/CC/C(C)=C/CC/C(C)=C/COP(=O)([O-])OP(=O)([O-])[O-]
Right side:
- 3-heptaprenyl-sn-glycero-1-phosphate [3-heptaprenyl-sn-glycero-1-phosphate(2−)]: CHEBI:64781; formula C38H63O6P, charge -2; SMILES CC(C)=CCC/C(C)=C/CC/C(C)=C/CC/C(C)=C/CC/C(C)=C/CC/C(C)=C/CC/C(C)=C/COC[C@H](O)COP(=O)([O-])[O-]
- diphosphate [diphosphate(3−)]: CHEBI:33019; formula HO7P2, charge -3; SMILES O=P([O-])([O-])OP(=O)([O-])O
Reaction SMILES (left to right): O=P([O-])([O-])OC[C@@H](O)CO.CC(C)=CCC/C(C)=C/CC/C(C)=C/CC/C(C)=C/CC/C(C)=C/CC/C(C)=C/CC/C(C)=C/COP(=O)([O-])OP(=O)([O-])[O-]>>CC(C)=CCC/C(C)=C/CC/C(C)=C/CC/C(C)=C/CC/C(C)=C/CC/C(C)=C/CC/C(C)=C/COC[C@H](O)COP(=O)([O-])[O-].O=P([O-])([O-])OP(=O)([O-])O
Status: approved, chemically balanced.
Gene Ontology function: GO:0120536 heptaprenylglyceryl phosphate synthase activity

Enzymes curated in Swiss-Prot (54 proteins, 54 organisms):
- Bacillus anthracis: pcrB, Heptaprenylglyceryl phosphate synthase (Q81ZG3; experimental; PMID:21761520)
- Bacillus subtilis (strain 168): pcrB, Heptaprenylglyceryl phosphate synthase (O34790; experimental; PMID:21761520, PMID:24684232)
- Geobacillus kaustophilus (strain HTA426): pcrB, Heptaprenylglyceryl phosphate synthase (Q5L3C1; experimental; PMID:21761520, PMID:24684232)
- Listeria monocytogenes serovar 1/2a (strain ATCC BAA-679 / EGD-e): pcrB, Heptaprenylglyceryl phosphate synthase (Q8Y6C8; experimental; PMID:21761520, PMID:24684232)
- Staphylococcus aureus (strain NCTC 8325 / PS 47): pcrB, Heptaprenylglyceryl phosphate synthase (Q53726; experimental; PMID:21761520, PMID:24684232)
- Anoxybacillus flavithermus (strain DSM 21510 / WK1): pcrB, Heptaprenylglyceryl phosphate synthase (B7GFU9; by sequence model)
- Bacillus anthracis (strain A0248): pcrB, Heptaprenylglyceryl phosphate synthase (C3PBN9; by sequence model)
- Bacillus anthracis (strain CDC 684 / NRRL 3495): pcrB, Heptaprenylglyceryl phosphate synthase (C3L541; by sequence model)
- Bacillus cereus (strain 03BB102): pcrB, Heptaprenylglyceryl phosphate synthase (C1EV72; by sequence model)
- Bacillus cereus (strain AH187): pcrB, Heptaprenylglyceryl phosphate synthase (B7HSW3; by sequence model)
- Bacillus cereus (strain AH820): pcrB, Heptaprenylglyceryl phosphate synthase (B7JM94; by sequence model)
- Bacillus cereus (strain ATCC 10987 / NRS 248): pcrB, Heptaprenylglyceryl phosphate synthase (Q73EM5; by sequence model)
- Bacillus cereus (strain ATCC 14579 / DSM 31 / CCUG 7414 / JCM 2152 / NBRC 15305 / NCIMB 9373 / NCTC 2599 / NRRL B-3711): pcrB, Heptaprenylglyceryl phosphate synthase (Q81IP4; by sequence model)
- Bacillus cereus (strain B4264): pcrB, Heptaprenylglyceryl phosphate synthase (B7H4U6; by sequence model)
- Bacillus cereus (strain G9842): pcrB, Heptaprenylglyceryl phosphate synthase (B7IUW3; by sequence model)
- Bacillus cereus (strain ZK / E33L): pcrB, Heptaprenylglyceryl phosphate synthase (Q63GS5; by sequence model)
- Bacillus cytotoxicus (strain DSM 22905 / CIP 110041 / 391-98 / NVH 391-98): pcrB, Heptaprenylglyceryl phosphate synthase (A7GKI9; by sequence model)
- Bacillus licheniformis (strain ATCC 14580 / DSM 13 / JCM 2505 / CCUG 7422 / NBRC 12200 / NCIMB 9375 / NCTC 10341 / NRRL NRS-1264 / Gibson 46): pcrB, Heptaprenylglyceryl phosphate synthase (Q65MR4; by sequence model)
- Bacillus mycoides (strain KBAB4) (Bacillus weihenstephanensis): pcrB, Heptaprenylglyceryl phosphate synthase (A9VRG1; by sequence model)
- Bacillus pumilus (strain SAFR-032): pcrB, Heptaprenylglyceryl phosphate synthase (A8FAP9; by sequence model)
- Bacillus thuringiensis (strain Al Hakam): pcrB, Heptaprenylglyceryl phosphate synthase (A0R904; by sequence model)
- Bacillus thuringiensis subsp. konkukian (strain 97-27): pcrB, Heptaprenylglyceryl phosphate synthase (Q6HP96; by sequence model)
- Bacillus velezensis (strain DSM 23117 / BGSC 10A6 / LMG 26770 / FZB42) (Bacillus amyloliquefaciens subsp. plantarum): pcrB, Heptaprenylglyceryl phosphate synthase (A7Z259; by sequence model)
- Brevibacillus brevis (strain 47 / JCM 6285 / NBRC 100599): pcrB, Heptaprenylglyceryl phosphate synthase (C0Z4C0; by sequence model)
- Exiguobacterium artemiae (strain DSM 17290 / CCUG 55495 / CIP 109462 / JCM 13490 / 255-15) (Exiguobacterium sibiricum): pcrB, Heptaprenylglyceryl phosphate synthase (B1YJ15; by sequence model)
- Geobacillus sp. (strain WCH70): pcrB, Heptaprenylglyceryl phosphate synthase (C5D4J0; by sequence model)
- Geobacillus thermodenitrificans (strain NG80-2): pcrB, Heptaprenylglyceryl phosphate synthase (A4IJY4; by sequence model)
- Halalkalibacterium halodurans (strain ATCC BAA-125 / DSM 18197 / FERM 7344 / JCM 9153 / C-125) (Bacillus halodurans): pcrB, Heptaprenylglyceryl phosphate synthase (Q9KF39; by sequence model)
- Listeria innocua serovar 6a (strain ATCC BAA-680 / CLIP 11262): pcrB, Heptaprenylglyceryl phosphate synthase (Q92AP8; by sequence model)
- Listeria monocytogenes serotype 4a (strain HCC23): pcrB, Heptaprenylglyceryl phosphate synthase (B8DFG3; by sequence model)
- Listeria monocytogenes serotype 4b (strain CLIP80459): pcrB, Heptaprenylglyceryl phosphate synthase (C1KW59; by sequence model)
- Listeria monocytogenes serotype 4b (strain F2365): pcrB, Heptaprenylglyceryl phosphate synthase (Q71YQ8; by sequence model)
- Listeria welshimeri serovar 6b (strain ATCC 35897 / DSM 20650 / CCUG 15529 / CIP 8149 / NCTC 11857 / SLCC 5334 / V8): pcrB, Heptaprenylglyceryl phosphate synthase (A0AJL3; by sequence model)
- Lysinibacillus sphaericus (strain C3-41): pcrB, Heptaprenylglyceryl phosphate synthase (B1HTW4; by sequence model)
- Oceanobacillus iheyensis (strain DSM 14371 / CIP 107618 / JCM 11309 / KCTC 3954 / HTE831): pcrB, Heptaprenylglyceryl phosphate synthase (Q8ES84; by sequence model)
- Shouchella clausii (strain KSM-K16) (Alkalihalobacillus clausii): pcrB, Heptaprenylglyceryl phosphate synthase (Q5WJ32; by sequence model)
- Staphylococcus aureus (strain COL): pcrB, Heptaprenylglyceryl phosphate synthase (Q5HEL6; by sequence model)
- Staphylococcus aureus (strain JH1): pcrB, Heptaprenylglyceryl phosphate synthase (A6U311; by sequence model)
- Staphylococcus aureus (strain JH9): pcrB, Heptaprenylglyceryl phosphate synthase (A5IU73; by sequence model)
- Staphylococcus aureus (strain MRSA252): pcrB, Heptaprenylglyceryl phosphate synthase (Q6GFF1; by sequence model)
- Staphylococcus aureus (strain MSSA476): pcrB, Heptaprenylglyceryl phosphate synthase (Q6G827; by sequence model)
- Staphylococcus aureus (strain MW2): pcrB, Heptaprenylglyceryl phosphate synthase (Q8NVT0; by sequence model)
- Staphylococcus aureus (strain Mu3 / ATCC 700698): pcrB, Heptaprenylglyceryl phosphate synthase (A7X435; by sequence model)
- Staphylococcus aureus (strain Mu50 / ATCC 700699): pcrB, Heptaprenylglyceryl phosphate synthase (Q931N1; by sequence model)
- Staphylococcus aureus (strain N315): pcrB, Heptaprenylglyceryl phosphate synthase (Q99SY1; by sequence model)
- Staphylococcus aureus (strain Newman): pcrB, Heptaprenylglyceryl phosphate synthase (A6QID4; by sequence model)
- Staphylococcus aureus (strain USA300 / TCH1516): pcrB, Heptaprenylglyceryl phosphate synthase (A8Z2S0; by sequence model)
- Staphylococcus aureus (strain USA300): pcrB, Heptaprenylglyceryl phosphate synthase (Q2FFI9; by sequence model)
- Staphylococcus aureus (strain bovine RF122 / ET3-1): pcrB, Heptaprenylglyceryl phosphate synthase (Q2YU68; by sequence model)
- Staphylococcus carnosus (strain TM300): pcrB, Heptaprenylglyceryl phosphate synthase (B9DMR9; by sequence model)
- Staphylococcus epidermidis (strain ATCC 12228 / FDA PCI 1200): pcrB, Heptaprenylglyceryl phosphate synthase (Q8CRT8; by sequence model)
- Staphylococcus epidermidis (strain ATCC 35984 / DSM 28319 / BCRC 17069 / CCUG 31568 / BM 3577 / RP62A): pcrB, Heptaprenylglyceryl phosphate synthase (Q5HN28; by sequence model)
- Staphylococcus haemolyticus (strain JCSC1435): pcrB, Heptaprenylglyceryl phosphate synthase (Q4L7M1; by sequence model)
- Staphylococcus saprophyticus subsp. saprophyticus (strain ATCC 15305 / DSM 20229 / NCIMB 8711 / NCTC 7292 / S-41): pcrB, Heptaprenylglyceryl phosphate synthase (Q49YV0; by sequence model)

Literature: PMID:21761520
